Fancc (MGI:MGI:95480)
Organism: Mus musculus
Type: Gene Ontology causal activity model

Annotated activities:
- Fancc acts causally upstream of or within removal of superoxide radicals [PMID 11493445]
- Fancc acts causally upstream of or within gamete generation [PMID 8630504]
- Fancc acts causally upstream of or within cellular response to oxidative stress (occurs in brain; occurs in neural stem cell) [PMID 24483844]
- Fancc acts causally upstream of or within myeloid cell homeostasis [PMID 11493445]
- Fancc acts causally upstream of or within nucleotide-excision repair [PMID 8704201]
- Fancc acts causally upstream of or within brain morphogenesis [PMID 24483844]
- Fancc acts causally upstream of or within neuronal stem cell population maintenance (occurs in brain subventricular zone) [PMID 24483844]
- Fancc acts causally upstream of or within germ cell development [PMID 8704201]
- Fancc acts causally upstream of or within neuronal stem cell population maintenance (occurs in brain ventricular layer) [PMID 24483844]